Cyproterone Acetate
Daphnia magna, Comparative Toxicogenomics Database, MeSH D017373

Cyproterone Acetate results in decreased expression of mRNA:
- VTG2 (PMID 21216345)
